A biochemical reaction

Equation
Lithocholic acid + [Reduced NADPH---hemoprotein reductase] + Oxygen <=> Hyodeoxycholate + [Oxidized NADPH---hemoprotein reductase] + H2O

Compounds
H2O (C00001, H2O)
Oxygen (C00007, O2)
[Reduced NADPH---hemoprotein reductase] (C03024)
[Oxidized NADPH---hemoprotein reductase] (C03161)
Lithocholic acid (C03990, C24H40O3)
Hyodeoxycholate (C15517, C24H40O4)

Substrate-product pairs
Lithocholic acid / Hyodeoxycholate (RC00661)

The reaction described above: lithocholate,[reduced NADPH---hemoprotein reductase]:oxygen oxidoreductase (6alpha-hydroxylating)
KEGG reaction R07206

Enzymes
taurochenodeoxycholate 6alpha-hydroxylase (EC 1.14.14.57)

Cross-references
RHEA: 23647
